# phosphatidylinositol transfer class I subfamily
KEGG ortholog K28900
Symbol: PITPNA_B

## Genes in model organisms
* Homo sapiens (human): PITPNB, PITPNA
* Drosophila melanogaster (fruit fly): vib
* Rattus norvegicus (rat): Pitpnb, Pitpna
* Oryza sativa japonica (Japanese rice): 4332482
